MNXR130635: cruzipain

Reaction: FSKQ-N-(2,4-dinitrophenyl)ethylenediamine (MNXM162473) + 2-Aminobenzoyl-KAR (MNXM164109) = 2-Aminobenzoyl-KARFSKQ-N-(2,4-dinitrophenyl)ethylenediamine (MNXM165735) + H2O (WATER)
Not balanced or not checked.
Compounds:
- FSKQ-N-(2,4-dinitrophenyl)ethylenediamine (MNXM162473; sabiorkM:25747)
- 2-Aminobenzoyl-KAR (MNXM164109; sabiorkM:25772)
- 2-Aminobenzoyl-KARFSKQ-N-(2,4-dinitrophenyl)ethylenediamine (MNXM165735; sabiorkM:26734)
- H2O (WATER; mnx:WATER), H2O, charge 0, SMILES [H]O[H]
EC numbers: 3.4.22.51 (cruzipain)

The same reaction in each source database:
- SABIO-RK 11602: H2O + 2-Aminobenzoyl-KARFSKQ-N-(2,4-dinitrophenyl)ethylenediamine = FSKQ-N-(2,4-dinitrophenyl)ethylenediamine + 2-Aminobenzoyl-KAR
